Organism: Mus musculus
Source: CORUM 5.0

Subunits:
- Dnmt3b
- Hdac1
- Mecp2
- Sin3a
- Spi1

Complex: Dnmt3b-Hdac1-Mecp2-Sin3a-Spi1 complex